Pathway: XMP biosynthesis via salvage pathway
Organism: Streptococcus agalactiae serotype III (strain NEM316)

Class: Purine metabolism

Sub-pathway: XMP from xanthine
Step 1 of 1: Xanthine phosphoribosyltransferase, gene xpt (gbs1117), UniProt Q8E5B5, EC 2.4.2.22
  XMP + diphosphate = xanthine + 5-phospho-alpha-D-ribose 1-diphosphate [RHEA:10800]
  Location: Cytoplasm
  Evidence for the pathway: by sequence model
